Proposed rewired IA biosynthesis pathway in A
Metabolic engineering with ATP-citrate lyase and nitrogen source supplementation improves itaconic acid production in Aspergillus niger. Abeer H. Hossain, et al. Biotechnol Biofuels. 2019;12:233. PMC6767652, F1

Proposed rewired IA biosynthesis pathway in A. niger. MttA (mitochondrial tricarboxylate transporter) transports the TCA-cycle intermediate cis-aconitate from the mitochondrion into the cytosol where CadA (cis-aconitate decarboxylase) decarboxylates cis-aconitate and thereby forms itaconate. Itaconate is transporter over the cellular membrane by action of MfsA (major facilitator superfamily protein). CitB (cytosolic citrate synthase) catalyzes the synthesis of citrate in the cytosol
